Smad1 (MGI:MGI:109452)
GO-CAM causal activity model. Organism: Mus musculus.

Annotated activities:
- Smad1 has DNA-binding transcription factor activity; input Tbx3 [direct assay: PMID 16556916]
- Smad1 has DNA-binding transcription factor activity [direct assay: PMID 14633973]
- Smad1 has RNA polymerase II cis-regulatory region sequence-specific DNA binding; input Dsg4; occurs in skin [direct assay: PMID 18692037]
- Smad1 has identical protein binding; input Smad1 [physical interaction: PMID 21724602]
- Smad1 acts causally upstream of or within positive regulation of transcription by RNA polymerase II (input Ifi204) [direct assay: PMID 19251704]
- Smad1 acts causally upstream of or within positive regulation of gene expression [mutant phenotype: PMID 18622394]
- Smad1 acts causally upstream of or within mesodermal cell fate commitment (results in commitment to mesodermal cell) [genetic interaction: PMID 16801560]
- Smad1 acts causally upstream of or within positive regulation of transcription by RNA polymerase II (input Tbx3) [direct assay: PMID 16556916]
- Smad1 acts causally upstream of or within negative regulation of cell population proliferation [mutant phenotype: PMID 15899870]
- Smad1 acts causally upstream of or within BMP signaling pathway [mutant phenotype: PMID 15198985]
- Smad1 acts causally upstream of or within bone development [genetic interaction: PMID 19224984]
- Smad1 acts causally upstream of or within positive regulation of transcription by RNA polymerase II [direct assay, genetic interaction: PMID 18997172, PMID 24211589]
- Smad1 acts causally upstream of or within hindbrain development (results in development of hindbrain) [mutant phenotype: PMID 15899870]
- Smad1 acts causally upstream of or within positive regulation of cartilage development [direct assay: PMID 19251704]
- Smad1 acts causally upstream of or within osteoblast fate commitment [genetic interaction: PMID 15150273]
- Smad1 acts causally upstream of or within obsolete cellular response to organic cyclic compound [direct assay: PMID 19103752]
- Smad1 acts causally upstream of or within regulation of transcription by RNA polymerase II [direct assay: PMID 12270938]
- Smad1 acts causally upstream of or within positive regulation of osteoblast differentiation [genetic interaction: PMID 15150273]
- Smad1 acts causally upstream of or within cardiac muscle cell proliferation [genetic interaction: PMID 17350578]
- Smad1 acts causally upstream of or within MAPK cascade [mutant phenotype: PMID 15198985]
- Smad1 acts causally upstream of or within homeostatic process [mutant phenotype: PMID 15198985]
- Smad1 acts causally upstream of or within cartilage development [genetic interaction: PMID 19224984]
- Smad1 acts causally upstream of or within gamete generation [mutant phenotype: PMID 15198985]
- Smad1 acts causally upstream of or within midbrain development (results in development of midbrain) [mutant phenotype: PMID 15899870]
- Smad1 acts causally upstream of or within protein phosphorylation [direct assay: PMID 18776146]
- Smad1 has protein binding; input Smad4 [physical interaction: PMID 21724602]
- Smad1 has protein binding; input Zc3h3 [physical interaction: PMID 16511561]
- Smad1 has protein binding; input Tmem119 [physical interaction: PMID 21239498]
- Smad1 has protein binding; input Men1 [physical interaction: PMID 15150273]
- Smad1 has protein binding; input Zfp128 [physical interaction: PMID 12370310]
- Smad1 has protein binding; input Sertad1 [physical interaction: PMID 24211589]
- Smad1 has protein binding; input Zeb2 [physical interaction: PMID 16511561]
- Smad1 has protein binding; input Ecsit [physical interaction: PMID 14633973]
- Smad1 has protein binding; input Skor2 [physical interaction: PMID 21937600]
- Smad1 has protein binding; input Btg2 [physical interaction: PMID 15542835]
- Smad1 has protein binding; input Zcchc12 [physical interaction: PMID 19416967]
Other statements:
- Smad1 (located in cytoplasm) [direct assay: PMID 19103752]
- Smad1 (located in nucleus) [direct assay: PMID 19796622]
- Smad1 (part of protein-containing complex) [sequence orthology: PMID 23610558]
- Smad1 (part of transcription regulator complex) [direct assay: PMID 14633973]